Organism: Nitrosomonas europaea (strain ATCC 19718 / CIP 103999 / KCTC 2705 / NBRC 14298)

Sub-pathway: UDP from UMP (UMPK route)
Step 1 of 1: Uridylate kinase, gene pyrH (NE1716), UniProt Q82TZ7, EC 2.7.4.22
  UMP + ATP = UDP + ADP [RHEA:24400]
  Regulation: Inhibited by UTP.
  Location: Cytoplasm
  Evidence for the pathway: by sequence model

Sub-pathway: CTP from UDP
Step 2 of 2: CTP synthase, gene pyrG (NE1045), UniProt O85347, EC 6.3.4.2
  UTP + L-glutamine + ATP + H2O = CTP + L-glutamate + ADP + phosphate + 2 H(+) [RHEA:26426]
  L-glutamine + H2O = L-glutamate + NH4(+) [RHEA:15889]
  UTP + NH4(+) + ATP = CTP + ADP + phosphate + 2 H(+) [RHEA:16597]
  Regulation: Allosterically activated by GTP, when glutamine is the substrate; GTP has no effect on the reaction when ammonia is the substrate. The allosteric effector GTP functions by stabilizing the protein conformation that binds the tetrahedral intermediate(s) formed during glutamine hydrolysis. Inhibited by the product CTP, via allosteric rather than competitive inhibition.
  Evidence for the pathway: by sequence model

Pathway: CTP biosynthesis via de novo pathway (pyrimidine metabolism) in Nitrosomonas europaea (strain ATCC 19718 / CIP 103999 / KCTC 2705 / NBRC 14298).
